Organism: Mus musculus

Components:
1. Cdk11b (Cyclin-dependent kinase 11B, UniProt P24788-1)
2. Ccnl1 (Cyclin-L1, UniProt Q52KE7)

EC: 2.7.11.22
Evidence: biological system reconstruction evidence based on homology evidence used in manual assertion (ECO:0005610)

Complex: Cyclin L1-CDK11B(p110) complex
Complex Portal accession: CPX-351

Cyclin-dependent protein kinase complex. Role in pre-mRNA splicing and transcription regulation, possibly through phosphorylation of the splicing factor SFRS7 (Q8BL97). Phosphorylated by CHK2 (Q9Z265), a key mediator in the response to DNA damage, however the phosphorylation appears to occur in a DNA damage-independent manner and is not required for kinase activity but does promote pre-mRNA splicing.

Properties: CDKs have a two-lobed structure. The amino-terminal lobe contains beta-sheets, the carboxy-terminal lobe is rich in alpha-helices, and the active site is sandwiched in-between. In the cyclin-free, monomeric form the CDK catalytic cleft is closed by a region known as the T-loop, preventing enzymatic activity. Cyclin binding leads to a conformational change, enabling activation of catalytic activity.

Gene Ontology: cyclin-dependent protein serine/threonine kinase activity (GO:0004693); regulation of RNA splicing (GO:0043484); cyclin-dependent protein kinase holoenzyme complex (GO:0000307); protein kinase activity (GO:0004672)